A compound

Properties
* Formula: C14H12
* Exact mass: 180.0939
* Mol weight: 180.24

Name of this compound: trans-Stilbene
KEGG compound C22600

Cross-references
* CAS: 103-30-0
* PubChem: 497619959
